Regulator: Laminin-5
Type: complex
Organism: Homo sapiens
Identifier: SIGNOR-C184
Members: LAMB3, LAMC2, LAMA3

Targets:
Laminin-5 (complex) up-regulates the activity of A3/b1 integrin (complex) by binding. PMID 2032285
Laminin-5 (complex) up-regulates the activity of A6/b1 integrin (complex) by binding. PMID 12123670
Laminin-5 (complex) up-regulates the activity of A6/b4 integrin (complex) by binding. PMID 9790905, PMID 8832392